Ligand: Sdc
Organism: Drosophila melanogaster
Protein name: Syndecan

Receptors in cell-cell communication lists:
- Lar (Tyrosine-protein phosphatase Lar): listed by FlyPhoneDB2; other; high rank; annotation